EC 2.1.1.274: salicylate 1-O-methyltransferase (BRENDA) (part 1 of 3)
Reaction: S-adenosyl-L-methionine + salicylate = S-adenosyl-L-homocysteine + methyl salicylate
Class: Transferases > Transferring one-carbon groups > Methyltransferases
Synonyms: AlBSMT1, AtBSMT1, benzoic acid/salicylic acid carboxyl methyltransferase, benzoic acid/salicylic acid carboxyl methyltransferase 1, benzoic acid/salicylic acid methyltransferase, benzoic acid/salicylic acidcarboxyl methyltransferase, BSMT, BSMT1, S-adenosyl-L-methionine: salicylic acid carboxyl methyltransferase, S-adenosyl-L-methionine:salicylic acid carboxyl methyltransferase, SA carboxyl methyltransferase, SA methyl transferase, SA methyltransferase, salicylic acid carboxyl methyltransferase, salicylic acid methyl transferase, salicylic acid methyltransferase, SAMT, SAMT1
KEGG pathways: Biosynthesis of secondary metabolites; alpha-Linolenic acid metabolism
MetaCyc pathways: methylsalicylate biosynthesis; p-HBAD biosynthesis; volatile benzenoid biosynthesis I (ester formation); volatile cinnamoic ester biosynthesis

Protein in Clarkia breweri: SAMT (Q9SPV4) [Ross 1999, Zubieta 2003]; studied in [Yao 2011]; SAMT (Q9SPV4) (i.e. Eucharidium breweri) [Akhtar 2018]
Reaction and mechanism in Clarkia breweri: S-adenosyl-L-methionine + salicylate = S-adenosyl-L-homocysteine + methyl salicylate (the enzyme, which is found in flowering plants, also has the activity of EC 2.1.1.273, benzoate O-methyltransferase) [Ross 1999]
Natural substrates and products in Clarkia breweri: S-adenosyl-L-methionine + salicylate -> S-adenosyl-L-homocysteine + methyl salicylate [Ross 1999, Yao 2011]; S-adenosyl-L-methionine + 4-hydroxybenzoate -> S-adenosyl-L-homocysteine + methyl 4-hydroxybenzoate (lower catalytic efficiency with 4-hydroxybenzoate compared to salicylate) [Yao 2011]; S-adenosyl-L-methionine + salicylate -> methyl salicylate + S-adenosyl-L-homocysteine [Akhtar 2018]
Substrates and products in Clarkia breweri: enzyme is also active with benzoic acid resulting in methyl benzoate formation [Ross 1999]; no activity with 4-hydroxybenzoic acid, vanillic acid, caffeic acid, p-coumaric acid and (+/-)jasmonic acid [Ross 1999]; S-adenosyl-L-methionine + 3-hydroxybenzoic acid -> S-adenosyl-L-homocysteine + methyl 3-hydroxybenzoate (less than 2% relative activity at 1 mM methyl acceptor compared to activity with salicylate set at 100%) [Ross 1999]; S-adenosyl-L-methionine + cinnamic acid -> S-adenosyl-L-homocysteine + methyl cinnamate (less than 2% relative activity at 1 mM methyl acceptor compared to activity with salicylate set at 100%) [Ross 1999]; no measurable methylation of jasmonic acid by wild-type SAMT using concentrations up to 5 mM [Zubieta 2003]; wild-type is also able to methylate benzoic acid with 48% activity compared to salicylate methylation [Zubieta 2003]; S-adenosyl-L-methionine + 3-hydroxybenzoic acid -> S-adenosyl-L-homocysteine + methyl 3-hydroxybenzoate (17% activity of wild-type enzyme compared to salicylate methylation) [Zubieta 2003]; S-adenosyl-L-methionine + jasmonic acid -> S-adenosyl-L-homocysteine + methyl jasmonate (Y147S/M150H double mutant and Y147S/M150H/F347Y triple mutant are able to turn over jasmonic acid, while preserving substantial salicylate methylating activity) [Zubieta 2003]; S-adenosyl-L-methionine + salicylate -> S-adenosyl-L-homocysteine + methyl salicylate [Zubieta 2003]; S-adenosyl-L-methionine + vanillic acid -> S-adenosyl-L-homocysteine + methyl 4-hydroxy-3-methoxybenzoate (5.1% activity of wild-type enzyme compared to salicylate methylation) [Zubieta 2003]; development and evaluation of an enzyme-coupled assay for monitoring methyltransferase activity, overview. Since S-adenosyl-L-homocysteine is a key by-product of reactions catalyzed by S-adenosyl methionine-dependent methyltransferases, the coupling enzymes are used to assess the activities of EcoRI methyltransferase and a salicylic acid methyltransferase from Clarkia breweri in the presence of S-adenosyl methionine. In the case of the salicylic acid methyltransferase, detectable activity is observed for several substrates including salicylic acid, benzoic acid, 3-hydroxybenzoic acid, and vanillic acid, substrate specificity, overview. Additionally, the de novo synthesis of the relatively expensive and unstable cosubstrate, S-adenosyl methionine, catalyzed by methionine adenosyltransferase can be incorporated within the assay. The assay offers a high level of sensitivity that permits continuous and reliable monitoring of methyltransferase activities. The assay enzymes, 5'-methylthioadenosine/S-adenosylhomocysteine nucleosidase (Mtn), xanthine oxidase (XOD), and horse radish peroxidase (HRP), are able to operate in a tandem manner to generate a fluorescence signal in the presence of SAH, the key by-product of reactions catalyzed by SAM-dependent methyltransferases. Poor or no substrates are acetate, propanoate, butyrate, 4-hydroxybenzoate, jasmonate, cinnamate, coumarate, and caffeate [Akhtar 2018]
Substrates and products in Clarkia breweri: S-adenosyl-L-methionine + 3-hydroxybenzoate -> methyl 3-hydroxybenzoate + S-adenosyl-L-homocysteine (26% activity compared to salicylate) [Akhtar 2018]; S-adenosyl-L-methionine + benzoate -> methyl benzoate + S-adenosyl-L-homocysteine (96% activity compared to salicylate) [Akhtar 2018]; S-adenosyl-L-methionine + salicylate -> methyl salicylate + S-adenosyl-L-homocysteine (best substrate) [Akhtar 2018]; S-adenosyl-L-methionine + vanillate -> methyl vanillate + S-adenosyl-L-homocysteine (12% activity compared to salicylate) [Akhtar 2018]
Cofactors in Clarkia breweri: S-adenosyl-L-methionine [Akhtar 2018]
Metals and ions in Clarkia breweri: K+ (5 mM, stimulates SAMT activity by a factor of 2) [Ross 1999]; KCl (activates at 1 mM) [Akhtar 2018]
Inhibitors (-) in Clarkia breweri: Ca2+ (5 mM, mild inhibitory effect, less than 35% reduced activity) [Ross 1999]; Cu2+ (5 mM, strong inhibitory effect with 50100% inhibition) [Ross 1999]; Fe2+ (5 mM, strong inhibitory effect with 50100% inhibition) [Ross 1999]; Fe3+ (5 mM, strong inhibitory effect with 50100% inhibition) [Ross 1999]; Mg2+ (5 mM, mild inhibitory effect, less than 35% reduced activity) [Ross 1999]; Mn2+ (5 mM, mild inhibitory effect, less than 35% reduced activity) [Ross 1999]; 5 mM Na+ and NH4+ have no effect on activity [Ross 1999]; Zn2+ (5 mM, strong inhibitory effect with 50100% inhibition) [Ross 1999]
KM in Clarkia breweri: 0.0017 mM for salicylate (app. Km-value of His-tagged protein, pH 7.5, 20°C) [Ross 1999]; 0.009 mM for S-adenosyl-L-methionine (app. Km-value of nontagged and His-tagged protein, pH 7.5, 20°C) [Ross 1999]; 0.024 mM for salicylate (app. Km-value of nontagged protein, pH 7.5, 20°C) [Ross 1999]; 0.023 mM for salicylate (wild type enzyme, pH 7.5, 25°C) [Zubieta 2003]; 0.0068 mM for salicylate (pH 7.5, 30°C) [Akhtar 2018]
kcat in Clarkia breweri: 2.8 s-1 for salicylate (nontagged protein, pH 7.5, 20°C) [Ross 1999]; 14 s-1 for salicylate (His-tagged protein, pH 7.5, 20°C) [Ross 1999]; 0.092 s-1 for salicylate (wild type enzyme, pH 7.5, 25°C) [Zubieta 2003]; 0.0163 s-1 for salicylate (pH 7.5, 30°C) [Akhtar 2018]
kcat/KM in Clarkia breweri: 4 mM-1 s-1 for salicylate (wild type enzyme, pH 7.5, 25°C) [Zubieta 2003]; 2.4 mM-1 s-1 for salicylate (pH 7.5, 30°C) [Akhtar 2018]
Specific activity in Clarkia breweri: 0.000228 µmol/min/mg (crude extract, pH 7.5, 20°C) [Ross 1999]; 0.00069 µmol/min/mg (DE-53 DEAE chromatography, pH 7.5, 20°C) [Ross 1999]; 0.00087 µmol/min/mg (HAP chromatography, pH 7.5, 20°C) [Ross 1999]; 0.02118 µmol/min/mg (Mono-Q chromatography, pH 7.5, 20°C) [Ross 1999]
Source tissue in Clarkia breweri: petal (highest SAMT activity compared to the levels of activity in all other floral parts or the vegetative tissue) [Ross 1999]
Variants in Clarkia breweri: Y147S (reduced methylation of benzoic acid and 3-hydroxybenzoic acid but slightly increased activity towards jasmonic acid) [Zubieta 2003]; Y147S/M150H (significant increase in the ability to turn over jasmonic acid and vanillic acid) [Zubieta 2003]; Y147S/M150H/F347Y (slightly increased activity towards short-chain carboxylic acids and jasmonic acid) [Zubieta 2003]; Y147S/M150H/F347Y/N349I (highly increased activity towards short-chain carboxylic acids and aromatic acids like hydroxybenzoic acids, vanillic acid, jasmonic acid, cinnamic acid, 4-coumaric acid and caffeic acid, broadest substrate spectrum) [Zubieta 2003]; Y147S/M150H/I225Q/F347Y (greatest specific activities against 3-hydroxybenzoic acid, vanillic acid and jasmonic acid but reduced activity towards salicylic acid) [Zubieta 2003]
Subunits in Clarkia breweri: dimer (2 * 40300, calculated from sequence) [Ross 1999]; homodimer (2 * 41000) [Zubieta 2003]
Molecular weight in Clarkia breweri: 40000 Da (monomer after Mono-Q chromatography) [Ross 1999]; 40300 Da (calculated from sequence) [Ross 1999]; 74500 Da (native protein) [Ross 1999]; 41000 Da (SDS-PAGE) [Zubieta 2003]
pH optimum in Clarkia breweri: 7.5 [Ross 1999]; 7.5 (assay at) [Akhtar 2018]
pH range in Clarkia breweri: 6-9 (at pH 6.0 activity is 80% of optimal activity, at pH 8.0 it is 75%, and at pH 9 it is less than 50%) [Ross 1999]
Temperature optimum in Clarkia breweri: 30 °C (assay at) [Akhtar 2018]
Thermal stability in Clarkia breweri: 20-40 °C (SAMT is 100% stable for 30 min at 20°C and 80% stable for 30 min at 30°C, but after 30 min incubation at 40°C it completely loses activity) [Ross 1999]
Crystal structure in Clarkia breweri: overall structure of SAMT monomer consists of a globular domain containing the extended beta-sheet characteristic of other SAM-dependent methyltransferases and a unique alpha-helical cap that forms the top one-third of the active site cavity [Zubieta 2003]; SAMT crystallized from ammonium sulfate solution, model spanned the entire 359 residues of full-length Clarkia SAMT [Zubieta 2003]
Cloning in Clarkia breweri: SAMT cDNA expressed with pET-11a/pET-28 vector in Escherichia coli which synthesizes a functional non-tagged/His-tagged SAMT protein [Ross 1999]; Clarkia breweri SAMT cloned into expression vector pET28a(+) and construct transformed into Escherichia coli BL21(DE3) cells [Zubieta 2003]; recombinant expression in Escherichia coli strain BL21(DE3) [Akhtar 2018]
Purification in Clarkia breweri: by DE53 DEAE anion exchange, HAP and Mono-Q anion exchange chromatography [Ross 1999]; N-terminal polyhistidine-tagged SAMT protein purified by Ni2+ affinity chromatography and gel filtration chromatography using a Superdex-75 column [Zubieta 2003]
Names used in Clarkia breweri: S-adenosyl-L-methionine:salicylic acid carboxyl methyltransferase [Ross 1999]; SAMT [Ross 1999, Zubieta 2003, Yao 2011]; SA carboxyl methyltransferase [Zubieta 2003]; salicylic acid methyltransferase [Yao 2011, Akhtar 2018]; see also EC 2.1.1.273 [Akhtar 2018]; SA MTase [Akhtar 2018]

Protein in Arabidopsis thaliana: BSMT1 (Q6XMI3) [Chen 2003, Djavaheri 2019]; ecotype Columbia [Liu 2010]
Natural substrates and products in Arabidopsis thaliana: S-adenosyl-L-methionine + benzoate -> methyl benzoate + S-adenosyl-L-homocysteine [Djavaheri 2019]; S-adenosyl-L-methionine + salicylate -> methyl salicylate + S-adenosyl-L-homocysteine [Djavaheri 2019]
Substrates and products in Arabidopsis thaliana: enzyme is also active with benzoic acid resulting in methyl benzoate formation [Chen 2003]; The enzyme, which is found in flowering plants, also has the activity of EC 2.1.1.273, benzoate O-methyltransferase [Chen 2003]; S-adenosyl-L-methionine + 3-hydroxybenzoic acid -> S-adenosyl-L-homocysteine + methyl 3-hydroxybenzoate (54% relative activity at 1 mM methyl acceptor compared to activity with benzoic acid set at 100%) [Chen 2003]; S-adenosyl-L-methionine + anthranilic acid -> S-adenosyl-L-homocysteine + methyl anthranilate (35% relative activity at 1 mM methyl acceptor compared to activity with benzoic acid set at 100%) [Chen 2003]; S-adenosyl-L-methionine + salicylic acid -> S-adenosyl-L-homocysteine + methyl salicylate (46% relative activity at 1 mM methyl acceptor compared to activity with benzoic acid set at 100%) [Chen 2003]
Cofactors in Arabidopsis thaliana: S-adenosyl-L-methionine [Djavaheri 2019]
Activators (+) in Arabidopsis thaliana: alamethicin (treatment of detached Arabidopsis thaliana leaves efficiently induced methyl salicylate but not methyl benzoate emission) [Chen 2003]; insect herbivory (feeding by the larvae of the diamondback moth on rosette leaves of intact plants resulted in low methyl salicylate and very low methyl benzoate emission) [Chen 2003]
KM in Arabidopsis thaliana: 0.016 mM for salicylic acid (apparent Km-value, pH 7.7, 30°C) [Chen 2003]; 0.067 mM for S-adenosyl-L-methionine (apparent Km-value, pH 7.7, 30°C) [Chen 2003]
kcat in Arabidopsis thaliana: 0.07 s-1 for salicylic acid (pH 7.7, 30°C) [Chen 2003]
kcat/KM in Arabidopsis thaliana: 4.3 mM-1 s-1 for salicylic acid (pH 7.7, 30°C) [Chen 2003]
Function in Arabidopsis thaliana: malfunction (a knockout mutant fails to accumulate methyl salicylate following pathogen infection. These plants also fail to accumulate salicylate or its glucoside in the uninoculated leaves and do not develop systemic acquired resistance. However, the mutant exhibits normal levels of effector-triggered immunity and pathogen-associated molecular pattern-triggered immunity to Pseudomonas syringae and Hyaloperonospora arabidopsidis) [Liu 2010]; physiological function (overexpression of isoform BSMT1 compromises systemic acquired resistance and pathogen-associated molecular pattern-triggered immunity but not effector-triggered immunity) [Liu 2010]; malfunction (AtBSMT1-overexpressing plants are not more susceptible than wild-type to either Plasmodiophora brassicae or Albugo candida. Transgenic Arabidopsis thaliana and Nicotiana tabacum plants overexpressing PbBSMT exhibit increased susceptibility to virulent Pseudomonas syringae pv. tomato DC3000 and virulent Pseudomonas syringae pv. tabaci, respectively. Gene-mediated resistance to DC3000/AvrRpt2 and tobacco mosaic virus (TMV) is also compromised in Arabidopsis thaliana and Nicotiana tabacum cv. Xanthi-nc plants overexpressing PbBSMT, respectively. Transient expression of PbBSMT or AtBSMT1 in lower leaves of Nicotiana tabacum Xanthi-nc results in systemic acquired resistance (SAR)-like enhanced resistance to TMV in the distal systemic leaves. The development of a PbBSMT-mediated SAR-like phenotype is also dependent on the MeSA esterase activity of NtSABP2 in the systemic leaves. Phenotypes, overview) [Djavaheri 2019]; physiological function (mimicking the host regulation of salicylic acid: a virulence strategy by the clubroot pathogen Plasmodiophora brassicae, overview. The plant hormone salicylic acid (SA) plays a critical role in defense against biotrophic pathogens, e.g. Plasmodiophora brassicae, which is an obligate pathogen of crucifer species and the causal agent of clubroot disease of canola (Brassica napus). A pathogen salicylate methyltransferase, PbBSMT, suppresses local defense and provide evidence that PbBSMT is much more effective than endogenous Arabidopsis thaliana host methyltransferase enzyme AtBSMT1 at suppressing the levels of SA and its associated effects. PbBSMT is much more effective than AtBSMT1 at both reducing endogenous and exogenous SA levels and at suppressing multiple levels of resistance, including nonhost and basal resistance as well as pattern-triggered immunity (PTI) and effector-triggered immunity (ETI)) [Djavaheri 2019]
Expression in Arabidopsis thaliana: under normal growing conditions AtBSMT1 promoter is only active in leaves at the base of the trichomes, in the hydathodes, and in the upper part of the sepals of flowers. Strong AtBSMT1 promoter activity is observed around lesions in the leaves caused by thrips of the genus Frankliniella [Chen 2003]; up-regulated (leaf wounding and uprooting causes AtBSMT1 transcripts to accumulate quickly within 2 h after treatment with uprooting being more effective) [Chen 2003]; up-regulated (methyl jasmonate treatment, in which plants are exposed to methyl jasmonate vapors in a closed container, results in slow induction) [Chen 2003]
Localisation in Arabidopsis thaliana: chloroplast [Djavaheri 2019]
Source tissue in Arabidopsis thaliana: flower (highest levels of AtBSMT1 transcript) [Chen 2003]; leaf (lower levels of AtBSMT1 transcript) [Chen 2003]; little or no AtBSMT1 transcripts observed in roots or siliques of plants [Chen 2003]; stem (lower levels of AtBSMT1 transcript) [Chen 2003]; leaf [Djavaheri 2019]
Variants in Arabidopsis thaliana: an AtBSMT1 T-DNA knockout (AtBSMT1 KO, SALK_140496) is transformed by AtBSMT1 (Ask6) and PbBSMT (PsK5) and their susceptibility to clubroot is assessed. The infection rate is similar in the AtBSMT1 KO and AsK6 and comparable to that in wild-type. In contrast, PsK5 plants produce significantly larger galls than produced by the AtBSMT1 knockout [Djavaheri 2019]
Subunits in Arabidopsis thaliana: homodimer (2 * 44000, by SDSPAGE, 2 * 43365, calculated from sequence) [Chen 2003]
Molecular weight in Arabidopsis thaliana: 43365 Da (2 * 44000, by SDSPAGE, 2 * 43365, calculated from sequence) [Chen 2003]; 43370 Da (AtBSMT1 subunit, calculated from sequence) [Chen 2003]; 44000 Da (AtBSMT1 subunit mass by SDSPAGE) [Chen 2003]; 91000 Da (AtBSMT1 holoenzyme, estimated by size exclusion chromatography) [Chen 2003]
pH optimum in Arabidopsis thaliana: 7-8 [Chen 2003]
Cloning in Arabidopsis thaliana: coding regions of AtBSMT1 ligated into pCRT7/CT-TOPO TA vector for functional expression in Escherichia coli [Chen 2003]
Purification in Arabidopsis thaliana: to near homogeneity in two steps, first using anion-exchange column diethylaminoethyl cellulose followed by Mono-Q anion-exchange chromatography [Chen 2003]
Names used in Arabidopsis thaliana: AtBSMT1 [Chen 2003]; benzoic acid/salicylic acid carboxyl methyltransferase 1 [Liu 2010]; BSMT1 [Liu 2010]; SAMT [Liu 2010]; BSMT [Djavaheri 2019]; see also EC 2.1.1.273 [Djavaheri 2019]

Protein in Plasmodiophora brassicae: BSMT (R4I7S9) (gene PbBSMT) [Ludwig-Mueller 2015]; BSMT (R4I7S9) [Manoharan 2016, Djavaheri 2019, Bulman 2019]
Natural substrates and products in Plasmodiophora brassicae: the enzyme also catalyzes the reaction of benzoic acid carboxyl methyltransferase, EC 2.1.1.273 [Ludwig-Mueller 2015]; S-adenosyl-L-methionine + salicylate -> S-adenosyl-L-homocysteine + methyl salicylate [Ludwig-Mueller 2015]; S-adenosyl-L-methionine + benzoate -> methyl benzoate + S-adenosyl-L-homocysteine [Manoharan 2016, Djavaheri 2019, Bulman 2019]; S-adenosyl-L-methionine + salicylate -> methyl salicylate + S-adenosyl-L-homocysteine [Manoharan 2016, Djavaheri 2019, Bulman 2019]
Substrates and products in Plasmodiophora brassicae: S-adenosyl-L-methionine + anthranilate -> methyl anthranilate + S-adenosyl-L-homocysteine [Bulman 2019]
Cofactors in Plasmodiophora brassicae: S-adenosyl-L-methionine [Ludwig-Mueller 2015, Manoharan 2016, Djavaheri 2019, Bulman 2019]
Specific activity in Plasmodiophora brassicae: 0.009 µmol/min/mg (purified recombinant enzyme, pH and temperature not specified in the publication) [Ludwig-Mueller 2015]
Function in Plasmodiophora brassicae: physiological function (the obligate biotrophic pathogen Plasmodiophora brassicae causes clubroot disease in Arabidopsis thaliana, which is characterized by large root galls. Salicylic acid production is a defence response in plants, and its methyl ester is involved in systemic signalling. Plasmodiophora brassicae suppresses the plant defence reactions via its methyltransferase, PbBSMT with homology to plant methyltransferases. The PbBSMT gene is maximally transcribed when salicylic acid production is highest, and enzyme PbBSMT can methylate salicylic acid, benzoic and anthranilic acids. Plasmodiophora brassicae secretes enzyme PbBSMT into the host cell, where it methylates the defence signal salicylate. The resulting methyl salicylate fails to upregulate plant defence reactions and is transmitted to leaves, where it is emitted or converted back to salicylate) [Ludwig-Mueller 2015]; differences in susceptibility to Plasmodiophora brassicae are characterized based on presence or absence of root galls in the two lines of Brassica oleracea [Manoharan 2016]; physiological function (Brassica oleracea var. capitata production is severely affected by clubroot disease caused by the soil-borne plant pathogen Plasmodiophora brassicae. During clubroot development, methyl salicylate (MeSA) is biosynthesized from salicylic acid (SA) by salicylate methyltransferase. Methyl salicylate esterase (MES) plays a major role in the conversion of MeSA back into free SA. Analysis of the interrelationship between MES and salicylate methytransferases during clubroot development, overview) [Manoharan 2016]; malfunction (basal salicylic acid (SA) levels in Arabidopsis thaliana plants that constitutively overexpress PbBSMT compared with those in Arabidopsis wild-type Col-0 are reduced approximately 80% versus only a 50% reduction in plants overexpressing AtBSMT1. PbBSMT-overexpressing plants are more susceptible to Plasmodiophora brassicae than wild-type plants, they also are partially compromised in nonhost resistance to Albugo candida. In contrast, AtBSMT1-overexpressing plants are not more susceptible than wild-type to either Plasmodiophora brassicae or Albugo candida. Furthermore, transgenic Arabidopsis thaliana and Nicotiana tabacum plants overexpressing PbBSMT exhibit increased susceptibility to virulent Pseudomonas syringae pv. tomato DC3000 and virulent Pseudomonas syringae pv. tabaci, respectively. Gene-mediated resistance to DC3000/AvrRpt2 and tobacco mosaic virus (TMV) is also compromised in Arabidopsis thaliana and Nicotiana tabacum cv. Xanthi-nc plants overexpressing PbBSMT, respectively. Transient expression of PbBSMT or AtBSMT1 in lower leaves of Nicotiana tabacum cv. Xanthi-nc results in systemic acquired resistance (SAR)-like enhanced resistance to TMV in the distal systemic leaves. The development of a PbBSMT-mediated SAR-like phenotype is also dependent on the MeSA esterase activity of NtSABP2 in the systemic leaves. Phenotypes, overview) [Djavaheri 2019]
Function in Plasmodiophora brassicae: physiological function (mimicking the host regulation of salicylic acid: a virulence strategy by the clubroot pathogen Plasmodiophora brassicae, overview. The plant hormone salicylic acid (SA) plays a critical role in defense against biotrophic pathogens, e.g. Plasmodiophora brassicae, which is an obligate pathogen of crucifer species and the causal agent of clubroot disease of canola (Brassica napus), encoding a protein with very limited homology to benzoic acid (BA)/SA-methyltransferase, designated PbBSMT. Enzyme PbBSMT is an effector, which is secreted by Plasmodiophora brassicae into its host plant to deplete pathogen-induced SA accumulation. Plasmodiophora brassicae uses PbBSMTto overcome SA-mediated defenses by converting SA into inactive methyl salicylate (MeSA). PbBSMT suppresses local defense and provide evidence that PbBSMT is much more effective than endogenous Arabidopsis thaliana host enzyme AtBSMT1 at suppressing the levels of SA and its associated effects. PbBSMT is much more effective than AtBSMT1 at both reducing endogenous and exogenous SA levels and at suppressing multiple levels of resistance, including nonhost and basal resistance as well as pattern-triggered immunity (PTI) and effector-triggered immunity (ETI)) [Djavaheri 2019]; malfunction (recombinant BSMT enzyme expression in Arabidopsis thaliana under the control of a dexamethasone-inducible promoter leads to chlorosis and altered host susceptibility. Transcription of PbBSMT is associated with: (1) strong leaf phenotypes from anthocyanin accumulation and chlorosis followed by browning, (2) increased plant susceptibility after infection with Plasmodiophora brassicae that is manifested as more yellow leaves and reduced growth of upper plant parts, and (3) induced transgenic plants are not able to support large galls and had a brownish appearance of some clubs. Microarray data indicate that chlorophyll loss is accompanied by reduced transcription of genes involved in photosynthesis, while genes encoding glucose metabolism, mitochondrial functions and cell wall synthesis are upregulated. Phenotype overview) [Bulman 2019]; physiological function (the plant pathogenic protist Plasmodiophora brassicae causes clubroot disease of Brassicaceae. The biotrophic organism can downregulate plant defence responses via its salicylic acid methyltransferase. The enzyme is involved in attenuation of host defence responses in the roots by metabolising a plant defence signal. Role for the methylation of salicylic acid in attenuating plant defence response in infected roots as a strategy for intracellular parasitism. Salicylic acid (SA) is a plant defence hormone that acts as a prominent signal in response to biotrophic pathogens) [Bulman 2019]
Localisation in Plasmodiophora brassicae: extracellular (the enzyme is secreted) [Djavaheri 2019]
Source tissue in Plasmodiophora brassicae: susceptible and resistant lines of Brassica oleracea are inoculated with Plasmodiophora brassicae at the root and hypocotyl parts [Manoharan 2016]
Variants in Plasmodiophora brassicae: an AtBSMT1 T-DNA knockout (AtBSMT1 KO, SALK_140496) is transformed by AtBSMT1 (Ask6) and PbBSMT (PsK5) and their susceptibility to clubroot is assessed. The infection rate is similar in the AtBSMT1 KO and AsK6 and comparable to that in wild-type. In contrast, PsK5 plants produce significantly larger galls than produced by the AtBSMT1 knockout [Djavaheri 2019]
Subunits in Plasmodiophora brassicae: PbBSMT has a salicylate- and an indole-3-acetic acid-binding domain [Djavaheri 2019]
Cloning in Plasmodiophora brassicae: gene PbBSMT, DNA and amino acid sequence determination and analysis, sequence comparisons, recombinant expression of His-tagged enzyme in Escherichia coli strain BL21(DE3) codon plus [Ludwig-Mueller 2015]; gene BSMT, real-time PCR enzyme expression analysis in Plasmodiophora brassicae-infected Brassica oleracea lines [Manoharan 2016]; gene BSMT, recombinant expression of 35S::PbBSMT in planta in Arabidopsis thaliana reduces salicylate (SA) levels and increases susceptibility to clubroot, Plasmodiophora brassicae [Djavaheri 2019]; gene BSMT, cloning in Escherichia coli, Arabidopsis thaliana plants are transformed using the floral dip method via Agrobacterium tumefaciens AGL1, recombinant BSMT enzyme expression in Arabidopsis thaliana under the control of a dexamethasone-inducible promoter leading to chlorosis and altered host susceptibility, induced transgenic plants are not able to support large galls and have a brownish appearance of some clubs. The methylester of SA (MeSA) is transported from clubbed Arabidopsis roots to leaves, as shown using heavy isotope-labelled MeSA, and is emitted only from leaves of infected plants, semi- and quantitative RT-PCR expression analysis [Bulman 2019]
Purification in Plasmodiophora brassicae: recombinant His-tagged enzyme from Escherichia coli strain BL21(DE3) Codon Plus by metal affinity chromatography [Ludwig-Mueller 2015]
Names used in Plasmodiophora brassicae: benzoic acid/salicylic acid methyltransferase [Ludwig-Mueller 2015, Manoharan 2016]; BSMT [Ludwig-Mueller 2015, Manoharan 2016, Djavaheri 2019, Bulman 2019]; SA methyltransferase [Ludwig-Mueller 2015]; benzoic acid/SA methyltransferase [Manoharan 2016]; BSMT1 [Manoharan 2016]; see also EC 2.1.1.273 [Manoharan 2016, Djavaheri 2019, Bulman 2019]; benzoate-salicylate methyltransferase [Bulman 2019]; benzoic acid/salicylic acid methyltransferase (UniProt) [Bulman 2019]; PbBSMT methyltransferase [Bulman 2019]

Protein in Antirrhinum majus: SAMT (Q8H6N2) (snapdragon) [Negre 2002]
Substrates and products in Antirrhinum majus: enzyme is also active with benzoic acid resulting in methyl benzoate formation [Negre 2002]; no activity with 3-hydroxybenzoic acid, 4-hydroxybenzoic acid, trans-cinnamic acid, p-coumaric acid, m-coumaric acid, o-coumaric acid and benzyl alcohol [Negre 2002]; S-adenosyl-L-methionine + salicylic acid -> S-adenosyl-L-homocysteine + methyl salicylate [Negre 2002]
Inhibitors (-) in Antirrhinum majus: Cu2+ (5 mM, strong inhibitory effect with more than 95% inhibition) [Negre 2002]; Fe2+ (5 mM, strong inhibitory effect with more than 95% inhibition) [Negre 2002]; Mn2+ (5 mM, inhibits SAMT activity less than 30%) [Negre 2002]; presence of 5 mM Mg2+ in the assay reaction and addition of K+, NH4+ and Ca2+ does not affect SAMT activity [Negre 2002]; Na+ (5 mM, inhibits SAMT activity less than 30%) [Negre 2002]; Zn2+ (5 mM, inhibits SAMT activity less than 30%) [Negre 2002]
KM in Antirrhinum majus: 0.004 mM for S-adenosyl-L-methionine (with salicylic acid, pH 7.5, 20°C) [Negre 2002]; 0.083 mM for salicylic acid (pH 7.5, 20°C) [Negre 2002]
kcat in Antirrhinum majus: 0.011 s-1 for salicylic acid (pH 7.5, 20°C) [Negre 2002]; 0.013 s-1 for S-adenosyl-L-methionine (with salicylic acid, pH 7.5, 20°C) [Negre 2002]
Specific activity in Antirrhinum majus: 0.000126 µmol/min/mg (salicylic acid, pH 7.5, 20°C) [Negre 2002]
Source tissue in Antirrhinum majus: petal (200fold higher levels of SAMT mRNA than in the pistil, where lowest level of mRNA expression is observed) [Negre 2002]; sepal (Expression of SAMT mRNA about half the level in petal, where lowest level of mRNA expression is observed) [Negre 2002]; stamen (expression of SAMT only 2fold higher than in pistil, where lowest level of mRNA expression is observed) [Negre 2002]
Subunits in Antirrhinum majus: homodimer (2 * 49000, SDS-PAGE) [Negre 2002]
Molecular weight in Antirrhinum majus: 49000 Da (SDS-PAGE) [Negre 2002]; 107000 Da (with a calibrated Sephacryl 200-HR column) [Negre 2002]
pH optimum in Antirrhinum majus: 7.5 [Negre 2002]
pH range in Antirrhinum majus: at pH 4.0 and 9.5 the enzyme activity falls to about 20% of the maximal activity [Negre 2002]; 5-8 (with 8090% of maximum activity) [Negre 2002]
Thermal stability in Antirrhinum majus: 42 °C (enzyme is stable at temperatures up to 42°C for 30 min but 30-min incubation at 65°C leads to a 70% loss of activity) [Negre 2002]
Stability in Antirrhinum majus: the enzyme is active in both Tris- and phosphatecitrate-based buffers, although its activity in phosphate-citrate buffer is about 20% lower than in Tris-buffer [Negre 2002]
Storage in Antirrhinum majus: the recombinant protein is catalytically stable for more than a year when stored at -80°C [Negre 2002]
Cloning in Antirrhinum majus: subcloned into expression vector pET-28a, containing an N-terminal polyhistidine 6-His-tag, and expressed in Escherichia coli [Negre 2002]
Purification in Antirrhinum majus: by nickel-based affinity chromatography [Negre 2002]
Names used in Antirrhinum majus: salicylic acid carboxyl methyltransferase [Negre 2002]; SAMT [Negre 2002]

References:
[Ross 1999] Ross, J.R.; Nam, K.H.; D'Auria, J.C.; Pichersky, E. S-Adenosyl-L-methionine:salicylic acid carboxyl methyltransferase, an enzyme involved in floral scent production and plant defense, represents a new class of plant methyltransferases (1999), Arch. Biochem. Biophys., 367, 9-16.
[Negre 2002] Negre, F.; Kolosova, N.; Knoll, J.; Kish, C.M.; Dudareva, N. Novel S-adenosyl-L-methionine:salicylic acid carboxyl methyltransferase, an enzyme responsible for biosynthesis of methyl salicylate and methyl benzoate, is not involved in floral scent production in snapdragon flowers (2002), Arch. Biochem. Biophys., 406, 261-270.
[Zubieta 2003] Zubieta, C.; Ross, J.R.; Koscheski, P.; Yang, Y.; Pichersky, E.; Noel, J.P. Structural basis for substrate recognition in the salicylic acid carboxyl methyltransferase family (2003), Plant Cell, 15, 1704-1716.
[Chen 2003] Chen, F.; D'Auria, J.C.; Tholl, D.; Ross, J.R.; Gershenzon, J.; Noel, J.P.; Pichersky, E. An Arabidopsis thaliana gene for methylsalicylate biosynthesis, identified by a biochemical genomics approach, has a role in defense (2003), Plant J., 36, 577-588.
[Yao 2011] Yao, J.; Xu, Q.; Chen, F.; Guo, H. QM/MM free energy simulations of salicylic acid methyltransferase: effects of stabilization of TS-like structures on substrate specificity (2011), J. Phys. Chem. B, 115, 389-396.
[Liu 2010] Liu, P.P.; Yang, Y.; Pichersky, E.; Klessig, D.F. Altering expression of benzoic acid/salicylic acid carboxyl methyltransferase 1 compromises systemic acquired resistance and PAMP-triggered immunity in Arabidopsis (2010), Mol. Plant Microbe Interact., 23, 82-90.
[Ludwig-Mueller 2015] Ludwig-Mueller, J.; Juelke, S.; Geiss, K.; Richter, F.; Mithoefer, A.; ?ola, I.; Rusak, G.; Keenan, S.; Bulman, S. A novel methyltransferase from the intracellular pathogen Plasmodiophora brassicae methylates salicylic acid (2015), Mol. Plant Pathol., 16, 349-364.
[Akhtar 2018] Akhtar, M.K.; Vijay, D.; Umbreen, S.; McLean, C.J.; Cai, Y.; Campopiano, D.J.; Loake, G.J. Hydrogen peroxide-based fluorometric assay for real-time monitoring of SAM-dependent methyltransferases (2018), Front. Bioeng. Biotechnol., 6, 146 .
[Manoharan 2016] Manoharan, R.K.; Shanmugam, A.; Hwang, I.; Park, J.I.; Nou, I.S. Expression of salicylic acid-related genes in Brassica oleracea var. capitata during Plasmodiophora brassicae infection (2016), Genome, 59, 379-391 .
[Djavaheri 2019] Djavaheri, M.; Ma, L.; Klessig, D.F.; Mithoefer, A.; Gropp, G.; Borhan, H. Mimicking the host regulation of salicylic acid a virulence strategy by the clubroot pathogen Plasmodiophora brassicae (2019), Mol. Plant Microbe Interact., 32, 296-305 .
[Bulman 2019] Bulman, S.; Richter, F.; Marschollek, S.; Benade, F.; Juelke, S.; Ludwig-Mueller, J. Arabidopsis thaliana expressing PbBSMT, a gene encoding a SABATH-type methyltransferase from the plant pathogenic protist Plasmodiophora brassicae, show leaf chlorosis and altered host susceptibility (2019), Plant Biol., 21 Suppl 1, 120-130 .